MNXR207262: reaction in the MetaNetX namespace

Reaction: hydrogencarbonate [side 1] + thromboxane B2 [side 2] + S-Glutathionyl-Ethacrynic-Acid [side 1] = hydrogencarbonate [side 2] + thromboxane B2 [side 1] + S-Glutathionyl-Ethacrynic-Acid [side 2]
Mass and charge balanced. Transport between compartments.
Compounds:
- hydrogencarbonate (MNXM1094693; chebi:17544), CHO3, charge -1, SMILES [H]OC(=O)[O-]
- thromboxane B2 (MNXM1104004; chebi:90696), C20H33O6, charge -1, SMILES CCCCC[C@H](O)/C=C/[C@H]1OC(O)C[C@H](O)[C@@H]1C/C=C\CCCC(=O)[O-]
- S-Glutathionyl-Ethacrynic-Acid (MNXM1372797; vmhM:HC02201), C23H25Cl2N3O9S, charge -1, SMILES C=C(CC)C(=O)C1=C(Cl)C(Cl)=C(OCC(=O)SC[C@H](N=C([O-])CCC(N)C([O])=O)C(O)=NCC(=O)O)C=C1

The same reaction in each source database:
- VMH r2241: Bicarbonate [cytosol] + S-Glutathionyl-Ethacrynic-Acid [cytosol] + thromboxane-b2 [extracellular] => Bicarbonate [extracellular] + S-Glutathionyl-Ethacrynic-Acid [extracellular] + thromboxane-b2 [cytosol]
